Organism: Acaryochloris marina (strain MBIC 11017)

Sub-pathway: AMP from IMP
Step 1 of 2: Adenylosuccinate synthetase, gene purA (AM1_5386), UniProt B0CBU2, EC 6.3.4.4
  IMP + L-aspartate + GTP = N(6)-(1,2-dicarboxyethyl)-AMP + GDP + phosphate + 2 H(+) [RHEA:15753]
  Cofactors: Mg(2+)
  Location: Cytoplasm
  Function: Plays an important role in the de novo pathway of purine nucleotide biosynthesis. Catalyzes the first committed step in the biosynthesis of AMP from IMP.
  Evidence for the pathway: by sequence model

Pathway: AMP biosynthesis via de novo pathway (purine metabolism) in Acaryochloris marina (strain MBIC 11017).
